Pathway figure: One carbon metabolism
Paper: Targeting mitochondrial metabolism for precision medicine in cancer. Lourdes Sainero-Alcolado, et al. Cell Death Differ. 2022 Jul;29(7):1304-1317. PMC9287557, F3
Candidate Homo sapiens genes, from OCR of the figure and alias matching: DHFR, SFXN1, SFXN3, TYMS, SHMT1, SHMT2, SLC25A38, MTHFR, MTHFD1, MTHFD2, MTHFD2L, ALDH1L1, ALDH1L2, MTHFD1L
Candidate Mus musculus genes, from OCR of the figure and alias matching: Dhfr, thf, Sfxn1, Sfxn3, Tyms, Shmt1, Shmt2, Slc25a38, Mthfr, Mthfd1, Mthfd2, Mthfd2l, Aldh1l1, Aldh1l2, Mthfd1l

Caption: Cytosolic and mitochondrial one carbon metabolism pathway indicating the available inhibitors for different enzymes. Folate is converted to DHF and further to THF via DHFR, a process that consumes NADPH. Serine is converted by SHMT1 (cytosolic) or SHMT2 (mitochondrial) to glycine. The one carbon unit resulting from the reaction is transferred to THF forming 5,10-methylene-THF, which is oxidized by cytosolic MTHFD1 or mitochondrial MTHFD2/MTHFD2L to 10-formyl-THF via the intermediate 5,10-methenyl-THF, generating NAD(P)H. The one carbon unit in 10-formyl-THF can be converted either to formate, generating ATP from ADP by MTHFD1 or MTHFD1L, or metabolized to THF and released as a CO2 via ALDH1L2. Formate is present in mitochondria and is used as substrate for the bidirectional enzyme MTHFD1 to form 10-formyl-THF, for de novo purine synthesis, and 5,10-methylene-THF for thymidylate synthesis as well as for the methionine cycle. Several inhibitors have been identified that target one carbon metabolism, including methotrexate and aminopterin for DHFR, SHIN1/2 for SHMT1/2, and LY345899 and DS18561882 for MTHFD1/2. Abbreviations: DHF dihydrofolate, THF tetrahydrofolate, DHFR dihydrofolate reductase, SHMT1/2 serine hydroxymethyltransferase 1/2, THF tetrahydrofolate, MTHFD2 methylenetetrahydrofolate dehydrogenase 2, MTHFD1/2L methylenetetrahydrofolate dehydrogenase 1/2 like, ALDH1L2 aldehyde dehydrogenase 1 family member L2 also known as 10-formyl-THF dehydrogenase, TYMS thymidylate synthase.
